T cells within the tumor microenvironment and tumor draining lymph nodes encounter immune checkpoint inhibition through interactions with tumor cells, myeloid-derived suppressor cells (MDSCs), and tumor-associated macrophages (TAMs)
MicroRNAs provide a novel pathway toward combinatorial immune checkpoint blockade. Duane A. Mitchell. Neuro Oncol. 2016 May;18(5):601-602. PMC4827049, F1

(A) T cells within the tumor microenvironment and tumor draining lymph nodes encounter immune checkpoint inhibition through interactions with tumor cells, myeloid-derived suppressor cells (MDSCs), and tumor-associated macrophages (TAMs). Depicted is the expression of programmed death ligand 1 (PD-L1) on tumor cells and myeloid-lineage suppressor cells engaging the PD-1 receptor on T cells leading to immune suppression. T cells expressing the inhibitory receptor, CTLA-4, also encounter their regulatory ligands expressed on myeloid cells within the tumor microenvironment and lymph nodes. (B) The delivery of miR-138 to T cells inhibits expression of the PD-1 receptor, thus rendering the T cell resistant to inhibition by PD-L1 on the surface of tumor cells, MDSCs, or TAMs. The miR-138 mediated downregulation of the PD-1 receptor may allow for effective maintenance of antitumor immunity in the treated host. MiR-138 delivery was shown to also downregulate expression of CTLA-4 and FoxP3 (not shown), leading to the stimulation of effective antitumor immunity in the GL261 glioma model.

Automatic matches of the figure's words to Homo sapiens gene names (unchecked): TAM, STIM1, CTLA4, PDCD1, RPL17, CD274, SNCA, SPATA2
